gamma-Linolenic Acid
Danio rerio, Comparative Toxicogenomics Database, MeSH D017965

Effects on cell and tissue processes:
- [Arsenic affects fatty acid metabolic process] which results in increased abundance of gamma-Linolenic Acid, in Intestines (PMID 39603049)
- [Polystyrenes results in increased abundance of Microplastics analog] inhibits the reaction [[Arsenic affects fatty acid metabolic process] which results in increased abundance of gamma-Linolenic Acid], in Intestines (PMID 39603049)
